Automatic matches of the figure's words to Homo sapiens gene names (unchecked): MIR155, RIDA, JUN, MIR15A, MYC, MICE, SMURF2, SM2, GAPDH

Caption: A) For young mice it was determined that the key miRNA signature has impact on MYC and JUN along with other mRNAs determined using CluePedia Cytoscape plugin. The miRNA-mRNA interactions were determined from three different databases as indicated by the figure legend. B) Using Ingenuity Pathway Analysis (IPA) the functional impact of the miRNA signature is shown for young mice comparing Smurf2T/T mice to wild-type (WT) mice. C) Using IPA we predicted the impact of the miRNA signature on JUN (indicated by blue color being downregulated). MYC expression is known to be downregulated in Smurf2T/T mice from previous publications []. D) Western for JUN protein expression on tumor samples from Smurf2T/T mice (lanes 2–7), spleen from wild-type (WT) C57BL/6 mice for the same age the tumor samples (lane 1), and spleen from young wild-type mice (lane 8) and young Smurf2T/T mice (SM2) (lane 9).
Paper: A Circulating microRNA Signature Predicts Age-Based Development of Lymphoma. Afshin Beheshti, et al. PLoS One. 2017;12(1):e0170521. PMC5249061, F6
Pathway figure: A Circulating microRNA Signature Predicts Age-Based Development of Lymphoma
